RBBP7 (RB binding protein 7, chromatin remodeling factor)
Homo sapiens, OmniPath curated transcription factor targets

Targets, with the resources that list them (1):
- CDH1 (cadherin 1): TRRUST; PMID 20714342
